One subsystem of Chang2010_Reduced_Kidney_FBA (BioModels MODEL1011080004), a genome-scale metabolic model of Homo sapiens: 6 reactions and 1 gene.

- L-Gulonate + H+ <-> L-Gulono-1,4-lactone + H2O in the endoplasmic_reticulum. gluconolactonase,endoplasmicreticulum (EC 3.1.1.17, 3.1.1.25), no gene assigned.
- L-Gulono-1,4-lactone + NADP+ <-> D-glucurono-6,3-lactone + H+ + NADPH in the cytoplasm. glucuronolactonereductase (EC 1.1.1.20), no gene assigned.
- D-Glucuronate + H+ <-> D-glucurono-6,3-lactone + H2O in the endoplasmic_reticulum. uronolactonase,endoplasmicreticulum (EC 3.1.1.19), no gene assigned.
- L-Ascorbate + 2 H+ + 2 Superoxide anion -> Dehydroascorbate + 2 Hydrogen peroxide in the cytoplasm. ascorbicacidoxidase, no gene assigned.
- Dehydroascorbate + 2 Reduced glutathione -> L-Ascorbate + Oxidized glutathione in the cytoplasm. Glutathionedehydrogenase(dehydroascorbatereductase) (EC 1.8.5.1), no gene assigned.
- Dehydroascorbate + H+ + NADPH -> L-Ascorbate + NADP+ in the cytoplasm. dehydroascorbatereductase, encoded by GLRX.

Subsystem: Ascorbate and Aldarate Metabolism